# Dronedarone
KEGG drug group DG00207

[Class]
- Cardiovascular agent
- DG01575  Calcium channel blocker
- DG01496  Calcium channel L type blocker
- DG01456  Adrenergic receptor agonist
- DG01653  Antiarrhythmics
- DG01648  Class III antiarrhythmic agent
- Metabolizing enzyme substrate
- DG01633  CYP3A/CYP3A4 substrate
- Metabolizing enzyme inhibitor
- DG01645  CYP2D6 inhibitor
- DG02852  CYP3A/CYP3A4 inhibitor
- Transporter inhibitor
- DG01622  ABCB1 inhibitor

[Members]
- D02537  Dronedarone (INN)
- D03914  Dronedarone hydrochloride (USP)  <US>

[Comment]
- ATC code: C01BD07
